Transcription factor: EGR2 (early growth response 2)
Species: Homo sapiens
Database: OmniPath curated transcription factor targets

Targets, with the resources that list them (11):
- SCD5 (stearoyl-CoA desaturase 5): CollecTRI, DoRothEA, ExTRI, NTNU.Curated, TRRUST; PMID 22510410
- IL6 (interleukin 6): ARACNe-GTEx, CollecTRI, CytReg, DoRothEA, ExTRI, TRRUST; PMID 23203924, 24007274
- IGF2 (insulin like growth factor 2): CollecTRI, DoRothEA, DoRothEA-A, ExTRI, GEREDB, HTRI, HTRIdb, JASPAR, TRRUST; PMID 14699164, 9610618
- MPZ (myelin protein zero): CollecTRI, DoRothEA, ExTRI, GEREDB, TRRUST; PMID 11746771, 16373334, 18634568, 19487693, 21179557, 23874858
- FASLG (Fas ligand): CollecTRI, DoRothEA, ExTRI, GEREDB, KEGG, TRRUST; PMID 10755616, 11397794, 11909874, 15173177, 19651900, 9915863
- IDO1 (indoleamine 2,3-dioxygenase 1): CollecTRI, DoRothEA, TRRUST; PMID 24007274
- PTGS2 (prostaglandin-endoperoxide synthase 2): ARACNe-GTEx, CollecTRI, DoRothEA, TRRUST; PMID 24007274
- LIF (LIF interleukin 6 family cytokine): ARACNe-GTEx, CollecTRI, CytReg, DoRothEA, TRRUST; PMID 24007274
- CEBPB (CCAAT enhancer binding protein beta): CollecTRI, ExTRI, NTNU.Curated, SIGNOR; PMID 16054051, 18396140, 23155406
- CDKN2A (cyclin dependent kinase inhibitor 2A): CollecTRI, DoRothEA, HTRI, HTRIdb; PMID 19340300
- GJB1 (gap junction protein beta 1): CollecTRI, DoRothEA, ExTRI, NTNU.Curated, PAZAR, TRRUST; PMID 11493034, 11734543, 12609493, 15470753
